2-(2-phenylethyl)-thiohydroximate-O-sulfate (cpd34229) in ModelSEED biochemistry

formula C9H9NO4S2, charge -2, mass 260.302; SMILES O=S(=O)([O-])O[N-]C(=S)CCc1ccccc1; InChIKey OQFSWAQOJDRUTH-UHFFFAOYSA-L

Synonyms: 2-phenyl-N-(sulfonatooxy)ethanimidothioic acid

MetaCyc CPD-19508

Formed in:
- H2O + 2-phenylethylglucosinolate <=> D-Glucose + H+ + 2-(2-phenylethyl)-thiohydroximate-O-sulfate (rxn43363)
Consumed in:
- 2-(2-phenylethyl)-thiohydroximate-O-sulfate => Sulfate + S + 2-phenylethyl cyanide (rxn41023, EC 4.99.1.M4)